Left side:
- (2E)-octenedioyl-CoA [trans-2-octenedioyl-CoA(5−)]: CHEBI:76330; formula C29H41N7O19P3S, charge -5; SMILES CC(C)(COP(=O)([O-])OP(=O)([O-])OC[C@H]1O[C@@H](n2cnc3c(N)ncnc32)[C@H](O)[C@@H]1OP(=O)([O-])[O-])[C@@H](O)C(=O)NCCC(=O)NCCSC(=O)/C=C/CCCCC(=O)[O-]
- H2O [water]: CHEBI:15377; formula H2O, charge 0; SMILES O
Right side:
- (3S)-hydroxyoctanedioyl-CoA [(S)-3-hydroxyoctanedioyl-CoA(5−)]: CHEBI:76333; formula C29H43N7O20P3S, charge -5; SMILES CC(C)(COP(=O)([O-])OP(=O)([O-])OC[C@H]1O[C@@H](n2cnc3c(N)ncnc32)[C@H](O)[C@@H]1OP(=O)([O-])[O-])[C@@H](O)C(=O)NCCC(=O)NCCSC(=O)C[C@@H](O)CCCCC(=O)[O-]
Reaction SMILES (left to right): CC(C)(COP(=O)([O-])OP(=O)([O-])OC[C@H]1O[C@@H](N2C=NC3=C2N=CN=C3N)[C@H](O)[C@@H]1OP(=O)([O-])[O-])[C@@H](O)C(=O)NCCC(=O)NCCSC(=O)/C=C/CCCCC(=O)[O-].[H]O[H]>>CC(C)(COP(=O)([O-])OP(=O)([O-])OC[C@H]1O[C@@H](N2C=NC3=C2N=CN=C3N)[C@H](O)[C@@H]1OP(=O)([O-])[O-])[C@@H](O)C(=O)NCCC(=O)NCCSC(=O)C[C@@H](O)CCCCC(=O)[O-]
Status: approved, chemically balanced.

Enzymes curated in Swiss-Prot (1 proteins, 1 organisms):
- Mus musculus (Mouse): Ehhadh, Peroxisomal bifunctional enzyme (Q9DBM2; physiological direction left-to-right; experimental; PMID:17442273, PMID:24075987)

Literature: PMID:17442273, PMID:24075987

These participants make up RHEA:22532: (2E)-octenedioyl-CoA + H2O = (3S)-hydroxyoctanedioyl-CoA
